MNXR139764: reaction in the MetaNetX namespace

Reaction: thiosulfate + 8 Ferricytochrome c + 5 H2O = 11 H(+) + 2 sulfate + 8 Ferrocytochrome c
Mass and charge balanced.

The same reaction in each source database:
- KEGG R10151: Thiosulfate + 5 H2O + 8 Ferricytochrome c <=> 2 Sulfate + 8 Ferrocytochrome c + 10 H+
